YNCL0002C (SGD:S000006728)
Organism: Saccharomyces cerevisiae S288C
Type: Gene Ontology causal activity model

Annotated activities:
- YNCL0002C acts in translational elongation [PMID 9023104]
- YNCL0002C acts in regulation of translation in response to stress [PMID 27609601]
- YNCL0002C has ribosome binding [PMID 27609601]
- YNCL0002C has translation repressor activity [PMID 27609601]
- YNCL0002C has triplet codon-amino acid adaptor activity [PMID 9023104]
Other statements:
- YNCL0002C (located in cytosol) [PMID 9023104]